C1a-C2x:*-C2y:C5a-C5x; C6a-C2y:O6a+*-*+C2x:C1b+O6a-C1x+O1a
KEGG reaction class RC02010 (atom-type changes at the reaction centre, the different atoms and the matched atoms)

Substrate-product pairs
- Dihydrophloroglucinol / 3-Hydroxy-5-oxohexanoate

Reactions
- Dihydrophloroglucinol + H2O <=> 3-Hydroxy-5-oxohexanoate (R07831)

Pathways
- Aminobenzoate degradation (rn00627)
- Microbial metabolism in diverse environments (rn01120)
